EC 3.4.23.39: plasmepsin II (BRENDA) (part 2 of 7)
Reaction: Hydrolysis of the bonds linking certain hydrophobic residues in hemoglobin or globin. Also cleaves the small molecule substrates such as Ala-Leu-Glu-Arg-Thr-Phe!Phe(NO2)-Ser-Phe-Pro-Thr
Inhibitors (-) in Plasmodium falciparum: N-(2-Benzo[1,3]dioxol-5-yl-ethyl)-N-{3-[2-(3-chloro-phenoxy)-acetylamino]-2-hydroxy-4-phenyl-butyl}-3-(dioxo-1,3-dihydro-isoindol-2-yl)-propionamide [Haque 1999]; N-(3-{(2-Benzo[1,3]dioxol-5-yl-ethyl)-[3-(1,3-dioxo-1,3-dihydro-isoindol-2-yl)-propionyl]-amino}-1-benzyl-2-hydroxy-propyl)-4-benzyloxy-3,5-dimethoxy-benzamide [Haque 1999]; N-[3-[(2-benzo[1,3]dioxol-5-yl-ethyl)-[3-(1,3-dioxo-1,3-dihydro-isoindol-2-yl)-propionyl]-amino]-1-benzyl-2-hydroxy-propyl]-4-benzyloxy-3,5-dimethoxy-benzamide [Haque 1999]; Piperidine-4-carboxylic acid [3-(4-benzyloxy-3,5-dimethoxy-benzoylamino)-2-hydroxy-4-phenyl-butyl]-[2-(4-methoxy-phenyl)-ethyl]-amide [Haque 1999]; (2R,3R,4R)-2-(benzyloxy)-3,4-dihydroxy-N-[(1S,2R)-2-hydroxy-2,3-dihydro-1H-inden-1-yl]-4-[(2R)-3-oxo-1-oxa-4-azacyclotridecan-2-yl]butanamide [Ersmark 2006a, Bjelic 2007]; (2R,3R,4R)-2-(benzyloxy)-3,4-dihydroxy-N-[(1S,2R)-2-hydroxy-2,3-dihydro-1H-inden-1-yl]-4-[(2R,11E)-3-oxo-1-oxa-4-azacyclotridec-11-en-2-yl]butanamide [Ersmark 2006a, Bjelic 2007]; (2R,3R,4R,5R)-2,5-bis(benzyloxy)-3,4-dihydroxy-N,N'-bis[(1S,2R)-2-hydroxy-2,3-dihydro-1H-inden-1-yl]hexanediamide [Ersmark 2006a, Bjelic 2007, Boss 2006]; (2R,3R,4R,5R)-3,4-dihydroxy-N,N'-bis[(1S,2R)-2-hydroxy-2,3-dihydro-1H-inden-1-yl]-2,5-bis(prop-2-en-1-yloxy)hexanediamide [Ersmark 2006a, Ersmark 2006b, Bjelic 2007]; (2R,3R,4R,5R,14E)-5-(benzyloxy)-3,4-dihydroxy-N-[(1S,2R)-2-hydroxy-2,3-dihydro-1H-inden-1-yl]-6-oxo-1-oxa-7-azacyclohexadec-14-ene-2-carboxamide [Ersmark 2006a, Bjelic 2007]; 4'-(([2-(dibutylamino)ethyl][(4-pentylphenyl)carbonyl]amino)methyl)-N,N-dimethylbiphenyl-4-carboxamide (IC50: 77 nM) [Corminboeuf 2006]; methyl [4'-(([2-(dibutylamino)ethyl][(4-pentylphenyl)carbonyl]amino)methyl)biphenyl-4-yl]acetate (IC50: 183 nM) [Corminboeuf 2006]; N-((4'-[2-(benzylamino)-2-oxoethyl]biphenyl-4-yl)methyl)-N-[2-(dibutylamino)ethyl]-4-pentylbenzamide (IC50: 46 nM) [Corminboeuf 2006]; N-(4-[5-(1,3-benzodioxol-5-yl)pyridin-2-yl]benzyl)-N-[2-(dibutylamino)ethyl]-4-pentylbenzamide (IC50: 1912 nM) [Corminboeuf 2006]; N-(4-[6-(1,3-benzodioxol-5-yl)pyridin-3-yl]benzyl)-N-[2-(dibutylamino)ethyl]-4-pentylbenzamide (IC50: 437 nM) [Corminboeuf 2006]; N-(4-[benzyl(methyl)amino]benzyl)-N-[2-(dibutylamino)ethyl]-4-pentylbenzamide (IC50: 289 nM) [Corminboeuf 2006]; N-(biphenyl-4-ylmethyl)-N-[2-(dibutylamino)ethyl]-4-pentylbenzamide (IC50: 143 nM) [Corminboeuf 2006]; N-benzyl-4'-(([2-(dibutylamino)ethyl][(4-pentylphenyl)carbonyl]amino)methyl)biphenyl-4-carboxamide (IC50: 72 nM) [Corminboeuf 2006]
Inhibitors (-) in Plasmodium falciparum: N-[2-(dibutylamino)ethyl]-4-pentyl-N-(4-piperidin-1-ylbenzyl)benzamide (IC50: 369 nM) [Corminboeuf 2006]; N-[2-(dibutylamino)ethyl]-4-pentyl-N-(4-pyridin-2-ylbenzyl)benzamide (IC50: 380 nM) [Corminboeuf 2006]; N-[2-(dibutylamino)ethyl]-4-pentyl-N-(4-pyridin-3-ylbenzyl)benzamide (IC50: 374 nM) [Corminboeuf 2006]; N-[2-(dibutylamino)ethyl]-4-pentyl-N-(4-pyridin-4-ylbenzyl)benzamide (IC50: 212 nM) [Corminboeuf 2006]; N-[2-(dibutylamino)ethyl]-4-pentyl-N-(4-pyrimidin-5-ylbenzyl)benzamide (IC50: 531 nM) [Corminboeuf 2006]; N-[2-(dibutylamino)ethyl]-4-pentyl-N-(4-thiomorpholin-4-ylbenzyl)benzamide (IC50: 188 nM) [Corminboeuf 2006]; N-[2-(dibutylamino)ethyl]-4-pentyl-N-([4'-(thiomorpholin-4-ylcarbonyl)biphenyl-4-yl]methyl)benzamide (IC50: 56 nM) [Corminboeuf 2006]; N-[2-(dibutylamino)ethyl]-4-pentyl-N-[4-(1H-pyrrol-1-yl)benzyl]benzamide (IC50: 240 nM) [Corminboeuf 2006]; N-[2-(dibutylamino)ethyl]-4-pentyl-N-[4-(4-phenylpiperazin-1-yl)benzyl]benzamide (IC50: 200 nM) [Corminboeuf 2006]; N-[2-(dibutylamino)ethyl]-4-pentyl-N-[4-(5-phenylpyridin-2-yl)benzyl]benzamide (IC50: 2345 nM) [Corminboeuf 2006]; N-[2-(dibutylamino)ethyl]-4-pentyl-N-[4-(5-pyrimidin-5-ylpyridin-2-yl)benzyl]benzamide (IC50: 8530 nM) [Corminboeuf 2006]; N-[2-(dibutylamino)ethyl]-4-pentyl-N-[4-(6-phenylpyridin-3-yl)benzyl]benzamide (IC50: 589 nM) [Corminboeuf 2006]; N-[2-(dibutylamino)ethyl]-4-pentyl-N-[4-(6-pyrimidin-5-ylpyridin-3-yl)benzyl]benzamide (IC50: 2229 nM) [Corminboeuf 2006]; N-[2-(dibutylamino)ethyl]-4-pentyl-N-[4-(phenylamino)benzyl]benzamide (IC50: 224 nM) [Corminboeuf 2006]; N-[2-(dibutylamino)ethyl]-4-pentyl-N-[4-(pyridin-4-ylamino)benzyl]benzamide (IC50: 1816 nM) [Corminboeuf 2006]; N-[2-(dibutylamino)ethyl]-N-(4-[methyl(phenyl)amino]benzyl)-4-pentylbenzamide (IC50: 574 nM) [Corminboeuf 2006]; N-[2-(dibutylamino)ethyl]-N-(4-[methyl(pyridin-4-yl)amino]benzyl)-4-pentylbenzamide (IC50: 3015 nM) [Corminboeuf 2006]; N-[2-(dibutylamino)ethyl]-N-([4'-(2-hydroxyethoxy)biphenyl-4-yl]methyl)-4-pentylbenzamide (IC50: 511 nM) [Corminboeuf 2006]; N-[2-(dibutylamino)ethyl]-N-([4'-(2-morpholin-4-yl-2-oxoethyl)biphenyl-4-yl]methyl)-4-pentylbenzamide (IC50: 74 nM; IC50: 91 nM) [Corminboeuf 2006]; N-[2-(dibutylamino)ethyl]-N-[4-(1H-indol-1-yl)benzyl]-4-pentylbenzamide (IC50: 670 nM) [Corminboeuf 2006]; N-[2-(dibutylamino)ethyl]-N-[4-(4-methylpiperazin-1-yl)benzyl]-4-pentylbenzamide (IC50: 2547 nM) [Corminboeuf 2006]; N-[2-(dibutylamino)ethyl]-N-[4-(diethylamino)benzyl]-4-pentylbenzamide (IC50: 1491 nM) [Corminboeuf 2006]
Inhibitors (-) in Plasmodium falciparum: N-[4-(([2-(dibutylamino)ethyl][(4-pentylphenyl)carbonyl]amino)methyl)phenyl]-2-methoxypyridine-4-carboxamide (IC50: 154 nM) [Corminboeuf 2006]; N-[4-(([2-(dibutylamino)ethyl][(4-pentylphenyl)carbonyl]amino)methyl)phenyl]piperidine-3-carboxamide (IC50: 202 nM) [Corminboeuf 2006]; N-[4-(([2-(dibutylamino)ethyl][(4-pentylphenyl)carbonyl]amino)methyl)phenyl]piperidine-4-carboxamide (IC50: 464 nM) [Corminboeuf 2006]; N-[4-(([2-(dibutylamino)ethyl][(4-pentylphenyl)carbonyl]amino)methyl)phenyl]pyrazine-2-carboxamide (IC50: 243 nM) [Corminboeuf 2006]; N-[4-(1,3-benzodioxol-5-yl)benzyl]-4-pentyl-N-(2-piperidin-1-ylethyl)benzamide (IC50: 334 nM) [Corminboeuf 2006]; N-[4-(1,3-benzodioxol-5-yl)benzyl]-4-pentyl-N-(2-[4-(3-phenylpropyl)piperidin-1-yl]ethyl)benzamide (IC50: 165 nM) [Corminboeuf 2006]; N-[4-(1,3-benzodioxol-5-yl)benzyl]-N-(2-([2-(diethylamino)ethyl](ethyl)amino)ethyl)-4-pentylbenzamide (IC50: 439 nM) [Corminboeuf 2006]; N-[4-(1,3-benzodioxol-5-yl)benzyl]-N-(2-morpholin-4-ylethyl)-4-pentylbenzamide (IC50: 2897 nM) [Corminboeuf 2006]; N-[4-(1,3-benzodioxol-5-yl)benzyl]-N-(2-[benzyl(2-hydroxyethyl)amino]ethyl)-4-pentylbenzamide (IC50: 334 nM) [Corminboeuf 2006]; N-[4-(1,3-benzodioxol-5-yl)benzyl]-N-(2-[bis(1-methylethyl)amino]ethyl)-4-pentylbenzamide (IC50: 1501 nM) [Corminboeuf 2006]; N-[4-(1,3-benzodioxol-5-yl)benzyl]-N-[2-(4-benzylpiperidin-1-yl)ethyl]-4-pentylbenzamide (IC50: 190 nM) [Corminboeuf 2006]; N-[4-(1,3-benzodioxol-5-yl)benzyl]-N-[2-(dibutylamino)ethyl]-4-pentylbenzamide (IC50: 101 nM) [Corminboeuf 2006]; N-[4-(1,3-benzodioxol-5-yl)benzyl]-N-[2-(diethylamino)ethyl]-4-pentylbenzamide (IC50: 1519 nM) [Corminboeuf 2006]; N-[4-(1,3-benzodioxol-5-yl)benzyl]-N-[2-(dipropylamino)ethyl]-4-pentylbenzamide (IC50: 531 nM) [Corminboeuf 2006]; N-[4-(2,2'-bipyridin-5-yl)benzyl]-N-[2-(dibutylamino)ethyl]-4-pentylbenzamide (IC50: 587 nM; IC50: 736 nM) [Corminboeuf 2006]; N-[4-(2,4'-bipyridin-5-yl)benzyl]-N-[2-(dibutylamino)ethyl]-4-pentylbenzamide (IC50: 642 nM) [Corminboeuf 2006]; N-[4-(3,3'-bipyridin-6-yl)benzyl]-N-[2-(dibutylamino)ethyl]-4-pentylbenzamide (IC50: 5266 nM) [Corminboeuf 2006]; N-[4-(3,4'-bipyridin-6-yl)benzyl]-N-[2-(dibutylamino)ethyl]-4-pentylbenzamide (IC50: 4553 nM) [Corminboeuf 2006]; N-[4-(4-benzylpiperazin-1-yl)benzyl]-N-[2-(dibutylamino)ethyl]-4-pentylbenzamide (IC50: 646 nM) [Corminboeuf 2006]; N-[4-(benzylamino)benzyl]-N-[2-(dibutylamino)ethyl]-4-pentylbenzamide (IC50: 429 nM) [Corminboeuf 2006]
Inhibitors (-) in Plasmodium falciparum: [4'-(([2-(dibutylamino)ethyl][(4-pentylphenyl)carbonyl]amino)methyl)biphenyl-4-yl]acetic acid (IC50: 463 nM) [Corminboeuf 2006]; 2-([4'-(([2-(dibutylamino)ethyl](4-pentylbenzyl)amino)methyl)biphenyl-4-yl]oxy)ethanol (IC50: 441 nM) [Boss 2004]; 2-[4'-(([2-(dibutylamino)ethyl](4-pentylbenzyl)amino)methyl)biphenyl-4-yl]ethanol (IC50: 0.00147 mM) [Boss 2004]; 4'-(([2-(dibutylamino)ethyl](4-pentylbenzyl)amino)methyl)biphenyl-4-carbonitrile (IC50: 713 nM; IC50: 918 nM) [Boss 2004]; 4'-(([2-(dibutylamino)ethyl](phenylcarbonyl)amino)methyl)biphenyl-3-carboxylic acid (IC50: 208 nM) [Boss 2004]; 4'-(([2-(dibutylamino)ethyl](phenylcarbonyl)amino)methyl)biphenyl-4-carboxylic acid (IC50: 495 nM) [Boss 2004]; 4-butoxy-N-[2-(dibutylamino)ethyl]-N-(3-phenoxybenzyl)benzamide (IC50: 0.0059 mM) [Boss 2004]; 4-butoxy-N-[2-(dibutylamino)ethyl]-N-[4-(trifluoromethyl)benzyl]benzamide (IC50: 0.0103 mM) [Boss 2004]; 4-butyl-N-[2-(dibutylamino)ethyl]-N-(3-phenoxybenzyl)benzamide (IC50: 0.0023 mM) [Boss 2004]; 4-butyl-N-[2-(dibutylamino)ethyl]-N-[4-(trifluoromethyl)benzyl]benzamide (IC50: 0.0039 mM) [Boss 2004]; methyl [4'-(([2-(dibutylamino)ethyl](phenylcarbonyl)amino)methyl)biphenyl-4-yl]acetate (IC50: 124 nM) [Boss 2004]; N,N-dibutyl-N'-(4-pentylbenzyl)-N'-(4-pyridin-2-ylbenzyl)ethane-1,2-diamine (IC50: 0.0013 mM) [Boss 2004]; N,N-dibutyl-N'-(4-pentylbenzyl)-N'-(4-pyridin-4-ylbenzyl)ethane-1,2-diamine (IC50: 0.001603 mM) [Boss 2004]; N,N-dibutyl-N'-(4-pentylbenzyl)-N'-(4-pyrimidin-5-ylbenzyl)ethane-1,2-diamine (IC50: 0.001631 nM) [Boss 2004]; N,N-dibutyl-N'-(4-pentylbenzyl)-N'-([4'-(2-pyrrolidin-1-ylethoxy)biphenyl-4-yl]methyl)ethane-1,2-diamine (IC50: 0.002 mM) [Boss 2004]; N,N-dibutyl-N'-[(2'-fluorobiphenyl-4-yl)methyl]-N'-(4-pentylbenzyl)ethane-1,2-diamine (IC50: 0.001022 mM) [Boss 2004]; N-(2-aminoethyl)-N-(biphenyl-4-ylmethyl)-4-pentylbenzamide (IC50: 0.003329 nM) [Boss 2004]; N-(biphenyl-4-ylmethyl)-4-butoxy-N-[2-(dibutylamino)ethyl]benzamide (IC50: 0.0047 mM) [Boss 2004]; N-(biphenyl-4-ylmethyl)-4-butyl-N-[2-(dibutylamino)ethyl]benzamide (IC50: 0.0015 mM) [Boss 2004]; N-(biphenyl-4-ylmethyl)-N',N'-dibutyl-N-(4-pentylbenzyl)ethane-1,2-diamine (IC50: 0.002067 mM) [Boss 2004]; N-(biphenyl-4-ylmethyl)-N-(2-[bis(1-methylethyl)amino]ethyl)-4-pentylbenzamide (IC50: 0.003943 mM) [Boss 2004]; N-(biphenyl-4-ylmethyl)-N-[2-(butylamino)ethyl]-4-pentylbenzamide (IC50: 0.001161 mM) [Boss 2004]; N-(biphenyl-4-ylmethyl)-N-[2-(dibutylamino)ethyl]-4-pentylbenzamide (IC50: 252 nM) [Boss 2004]
Inhibitors (-) in Plasmodium falciparum: N-(biphenyl-4-ylmethyl)-N-[2-(dibutylamino)ethyl]-4-propylbenzamide (IC50: 0.0129 mM) [Boss 2004]; N-(biphenyl-4-ylmethyl)-N-[2-(diethylamino)ethyl]-4-pentylbenzamide (IC50: 0.002317 mM) [Boss 2004]; N-([3',5'-bis(trifluoromethyl)biphenyl-4-yl]methyl)-N-[2-(dibutylamino)ethyl]benzamide (IC50: 0.0017 mM) [Boss 2004]; N-([3',5'-bis(trifluoromethyl)biphenyl-4-yl]methyl)-N-[3-(dibutylamino)propyl]-4-pentylbenzamide (IC50: 0.00119 mM) [Boss 2004]; N-[(2'-chlorobiphenyl-4-yl)methyl]-N-[2-(dibutylamino)ethyl]benzamide (IC50: 191 nM) [Boss 2004]; N-[(4'-butylbiphenyl-4-yl)methyl]-N-[2-(dibutylamino)ethyl]benzamide (IC50: 591 nM) [Boss 2004]; N-[(4'-chlorobiphenyl-4-yl)methyl]-N-[2-(dibutylamino)ethyl]benzamide (IC50: 446 nM) [Boss 2004]; N-[(4'-chlorobiphenyl-4-yl)methyl]-N-[3-(dibutylamino)propyl]-4-pentylbenzamide (IC50: 407 nM) [Boss 2004]; N-[(4'-cyanobiphenyl-4-yl)methyl]-N-[2-(dibutylamino)ethyl]benzamide (IC50: 160 nM) [Boss 2004]; N-[2-(dibutylamino)ethyl]-4-pentyl-N-(3-phenoxybenzyl)benzamide (IC50: 469 nM) [Boss 2004]; N-[2-(dibutylamino)ethyl]-4-pentyl-N-[4-(trifluoromethyl)benzyl]benzamide (IC50: 596 nM) [Boss 2004]; N-[2-(dibutylamino)ethyl]-4-propyl-N-[4-(trifluoromethyl)benzyl]benzamide (IC50: 0.0396 mM) [Boss 2004]; N-[2-(dibutylamino)ethyl]-N-(3-phenoxybenzyl)-4-propylbenzamide (IC50: 0.0159 mM) [Boss 2004]; N-[2-(dibutylamino)ethyl]-N-(4-pyridin-4-ylbenzyl)benzamide (IC50: 295 nM) [Boss 2004]; N-[2-(dibutylamino)ethyl]-N-(4-pyrimidin-5-ylbenzyl)benzamide (IC50: 204 nM; IC50: 351 nM) [Boss 2004]; N-[2-(dibutylamino)ethyl]-N-([3'-(trifluoromethyl)biphenyl-4-yl]methyl)benzamide (IC50: 390 nM) [Boss 2004]; N-[2-(dibutylamino)ethyl]-N-([4'-(2-hydroxyethoxy)biphenyl-4-yl]methyl)benzamide (IC50: 104 nM) [Boss 2004]; N-[2-(dibutylamino)ethyl]-N-([4'-(2-hydroxyethyl)biphenyl-4-yl]methyl)benzamide (IC50: 151 nM) [Boss 2004]; N-[2-(dibutylamino)ethyl]-N-[(3',4'-dimethoxybiphenyl-4-yl)methyl]benzamide (IC50: 428 nM) [Boss 2004]; N-[2-(dibutylamino)ethyl]-N-[(3'-methylbiphenyl-4-yl)methyl]benzamide (IC50: 293 nM) [Boss 2004]; N-[3-(dibutylamino)propyl]-4-pentyl-N-([4'-(2-pyrrolidin-1-ylethoxy)biphenyl-4-yl]methyl)benzamide (IC50: 221 nM) [Boss 2004]; N-[3-(dibutylamino)propyl]-N-[(2'-methoxybiphenyl-4-yl)methyl]-4-pentylbenzamide (IC50: 0.0011 mM; IC50: 322 nM) [Boss 2004]; N-[3-(dibutylamino)propyl]-N-[(2'-methylbiphenyl-4-yl)methyl]-4-pentylbenzamide (IC50: 597 nM) [Boss 2004]; N-[3-(dibutylamino)propyl]-N-[(3',4'-dimethoxybiphenyl-4-yl)methyl]-4-pentylbenzamide (IC50: 468 nM) [Boss 2004]
Inhibitors (-) in Plasmodium falciparum: N-[3-(dibutylamino)propyl]-N-[(3'-methoxybiphenyl-4-yl)methyl]-4-pentylbenzamide (IC50: 580 nM) [Boss 2004]; N-[3-(dibutylamino)propyl]-N-[(4'-methoxybiphenyl-4-yl)methyl]-4-pentylbenzamide (IC50: 246 nM) [Boss 2004]; N-[4-(1,3-benzodioxol-5-yl)benzyl]-N',N'-dibutyl-N-(4-pentylbenzyl)ethane-1,2-diamine (IC50: 831 nM) [Boss 2004]; N-[4-(1,3-benzodioxol-5-yl)benzyl]-N-[2-(dibutylamino)ethyl]benzamide (IC50: 56 nM) [Boss 2004]; N-[4-(1,3-benzodioxol-5-yl)benzyl]-N-[3-(dibutylamino)propyl]-4-pentylbenzamide (IC50:195 nM) [Boss 2004]; N-[4-(benzyloxy)benzyl]-4-butoxy-N-[2-(dibutylamino)ethyl]benzamide (IC50: 0.0034 mM) [Boss 2004]; N-[4-(benzyloxy)benzyl]-4-butyl-N-[2-(dibutylamino)ethyl]benzamide (IC50: 0.0013 mM) [Boss 2004]; N-[4-(benzyloxy)benzyl]-N',N'-dibutyl-N-(4-pentylbenzyl)ethane-1,2-diamine (IC50: 845 nM) [Boss 2004]; N-[4-(benzyloxy)benzyl]-N-[2-(dibutylamino)ethyl]-4-pentylbenzamide (IC50: 112 nM) [Boss 2004]; N-[4-(benzyloxy)benzyl]-N-[2-(dibutylamino)ethyl]-4-propylbenzamide (IC50: 0.0089 mM) [Boss 2004]; [4'-(([2-(dibutylamino)ethyl](phenylcarbonyl)amino)methyl)biphenyl-4-yl]acetic acid (IC50: 197 nM) [Boss 2004]; N-acetyl-L-leucyl-L-leucyl-norleucinal [Kim 2006]; methyl [4'-(([1-(1H-imidazol-2-ylmethyl)piperidin-4-yl][(4-pentylphenyl)carbonyl]amino)methyl)biphenyl-4-yl]acetate [Prade 2005]; (3S,4S)-5-(4-bromobenzyloxy)-3-hydroxy-4-(2-thiophen-2-ylacetylamino)pentanoic acid [(S)-1-((S)-1-carbamoyl-3-methylbutylcarbamoyl)ethyl]amide [Johansson 2004]; (3S,4S)-5-(4-bromobenzyloxy)-4-(3,3-diphenylpropionylamino)-3-hydroxypentanoic acid [(S)-1-((S)-1-carbamoyl-3-methylbutylcarbamoyl)ethyl]amide [Johansson 2004]; (3S,4S)-5-(4-bromobenzyloxy)-4-diphenylacetylamino-3-hydroxypentanoic acid [(S)-1-((S)-1-carbamoyl-3-methylbutylcarbamoyl)ethyl]amide [Johansson 2004]; (S)-2,3-dihydro-1H-indole-2-carboxylic acid ((1S,2S)-1-(4-bromobenzyloxymethyl)-3-[(S)-1-((S)-1-carbamoyl-3-methylbutylcarbamoyl)ethylcarbamoyl]-2-hydroxypropyl)amide [Johansson 2004]; benzo[1,3]dioxole-5-carboxylic acid ((1S,2S)-1-(4-bromobenzyloxymethyl)-3-[(S)-1-((S)-1-carbamoyl-3-methyl-butylcarbamoyl)ethylcarbamoyl]-2-hydroxypropyl)-amide [Johansson 2004]; N-((1S,2S)-1-(4-bromobenzyloxymethyl)-2-hydroxy-3-[2-(3-methoxyphenyl)ethylcarbamoyl]propyl)-2,4,6-trifluorobenzamide [Johansson 2004]; N-((1S,2S)-1-(4-bromobenzyloxymethyl)-3-[(S)-1-((S)-1-carbamoyl-3-methylbutylcarbamoyl)ethylcarbamoyl]-2-hydroxypropyl)-2,4,6-trifluorobenzamide [Johansson 2004]; N-((1S,2S)-1-(4-bromobenzyloxymethyl)-3-[(S)-1-((S)-1-carbamoyl-3-methylbutylcarbamoyl)ethylcarbamoyl]-2-hydroxypropyl)-3,4-dichlorobenzamide [Johansson 2004]
Inhibitors (-) in Plasmodium falciparum: N-[(1S,2S)-1-(4-bromobenzyloxymethyl)-3-cyclohexylcarbamoyl-2-hydroxypropyl]-2,4,6-trifluorobenzamide [Johansson 2004]; pyridine-2-carboxylic acid ((R)-1-((1S,2S)-1-(4-bromobenzyloxymethyl)-3-[(S)-1-((S)-1-carbamoyl-3-methyl-butylcarbamoyl)ethylcarbamoyl]-2-hydroxypropylcarbamoyl)-2-methylpropyl)amide [Johansson 2004]; pyridine-2-carboxylic acid ((S)-1-((1S,2S)-1-(4-bromobenzyloxymethyl)-2-hydroxy-3-(2-(3-methoxyphenyl)ethylcarbamoyl)propylcarbamoyl)-2-methylpropyl)amide [Johansson 2004]; pyridine-2-carboxylic acid ((S)-1-((1S,2S)-1-(4-bromobenzyloxymethyl)-3-[(S)-1-((S)-1-carbamoyl-3-methyl-butylcarbamoyl)ethylcarbamoyl]-2-hydroxypropylcarbamoyl)-2-methylpropyl)amide [Johansson 2004]; pyridine-2-carboxylic acid ((S)-1-((1S,2S)-1-benzyloxymethyl-3-[(S)-1-((S)-1-carbamoyl-3-methylbutylcarbamoyl)ethylcarbamoyl]-2-hydroxypropylcarbamoyl)-2-methylpropyl)amide [Johansson 2004]; pyridine-2-carboxylic acid ((S)-1-((1S,2S)-3-[(S)-1-((S)-1-carbamoyl-3-methylbutylcarbamoyl)ethylcarbamoyl]-2-hydroxy-1-phenethylpropylcarbamoyl)-2-methylpropyl)amide [Johansson 2004]; pyridine-2-carboxylic acid ((S)-1-[(1S,2S)-1-(4-bromobenzyloxymethyl)-2-hydroxy-3-(2-phenylaminoethyl-carbamoyl)propylcarbamoyl]-2-methylpropyl)amide [Johansson 2004]; pyridine-2-carboxylic acid ((S)-1-[(1S,2S)-1-(4-bromobenzyloxymethyl)-2-hydroxy-3-(3-methoxypropylcarbamoyl)propylcarbamoyl]-2-methylpropyl)amide [Johansson 2004]; pyridine-2-carboxylic acid ((S)-1-[(1S,2S)-1-(4-bromobenzyloxymethyl)-2-hydroxy-3-(3-phenylpropylcarbamoyl)propylcarbamoyl]-2-methylpropyl)amide [Johansson 2004]; pyridine-2-carboxylic acid ((S)-1-[(1S,2S)-1-(4-bromobenzyloxymethyl)-3-(4-cyanobenzylcarbamoyl)-2-hydroxypropylcarbamoyl]-2-methylpropyl)amide [Johansson 2004]; pyridine-2-carboxylic acid ((S)-1-[(1S,2S)-1-(4-bromobenzyloxymethyl)-3-(cyclohexylmethylcarbamoyl)-2-hydroxypropylcarbamoyl]-2-methylpropyl)amide [Johansson 2004]; pyridine-2-carboxylic acid ((S)-1-[(1S,2S)-1-(4-bromobenzyloxymethyl)-3-butylcarbamoyl-2-hydroxypropylcarbamoyl]-2-methylpropyl)amide [Johansson 2004]; pyridine-2-carboxylic acid ((S)-1-[(1S,2S)-1-(4-bromobenzyloxymethyl)-3-cyclohexylcarbamoyl-2-hydroxypropylcarbamoyl]-2-methylpropyl)amide [Johansson 2004]; N-((1S,2S)-1-(4-benzo[1,3]dioxol-5-yl-benzyloxymethyl)-3-[(S)-1-((S)-1-carbamoyl-3-methyl-butylcarbamoyl)-ethylcarbamoyl]-2-hydroxy-propyl)-2,4,6-trifluorobenzamide [Johansson 2005]; N-((1S,2S)-1-(biphenyl-4-ylmethoxymethyl)-2-hydroxy-3-[2-(3-methoxy-phenyl)-ethylcarbamoyl]-propyl)-2,4,6-trifluorobenzamide [Johansson 2005]
Inhibitors (-) in Plasmodium falciparum: N-((1S,2S)-1-(biphenyl-4-ylmethoxymethyl)-3-[(S)-1-((S)-1-carbamoyl-3-methyl-butylcarbamoyl)-ethylcarbamoyl]-2-hydroxy-propyl)-2,4,6-trifluorobenzamide [Johansson 2005]; N-((1S,2S)-2-hydroxy-3-[2-(3-methoxy-phenyl)-ethyl-carbamoyl]-1-(4-thiophen-3-yl-benzyloxymethyl)-propyl)-2,4,6-trifluorobenzamide [Johansson 2005]; N-[(1S)-1-([(1S,2S)-1-([(4-bromobenzyl)oxy]methyl)-4-([(1S)-2-([(1S)-1-carbamoylbutyl]amino)-2-hydroxy-1-methylethyl]amino)-2-hydroxy-4-oxobutyl]carbamoyl)-2-methylpropyl]-4,5-dihydropyridine-2-carboxamide [Johansson 2005]; N-[(1S,2S)-1-(biphenyl-4-ylmethoxymethyl)-3-cyclo-hexylcarbamoyl-2-hydroxypropyl]-2,4,6-trifluorobenzamide [Johansson 2005]; N-[(1S,2S)-3-cyclohexylcarbamoyl-2-hydroxy-1-(4-thiophen-3-yl-benzyloxymethyl)-propyl]-2,4,6-trifluorobenzamide [Johansson 2005]; N-[(1S,2S)-3-[(S)-1-((S)-1-carbamoyl-3-methyl-butyl-carbamoyl)-ethylcarbamoyl]-2-hydroxy-1-(4-thiophen-3-yl-benzyloxymethyl)-propyl]-2,4,6-trifluorobenzamide [Johansson 2005]; pyridine-2-carboxylic acid ((S)-1-((1S,2S)-1-(3-bromobenzyloxymethyl)-3-[(S)-1-((S)-1-carbamoyl-3-methylbutylcarbamoyl)-ethylcarbamoyl]-2-hydroxypropylcarbamoyl)-2-methyl-propyl)-amide [Johansson 2005]; pyridine-2-carboxylic acid ((S)-1-((1S,2S)-1-(4-benzo-[1,3]dioxol-5-yl-benzyloxymethyl)-3-[(S)-1-((S)-1-carbamoyl-3-methyl-butylcarbamoyl)-ethylcarbamoyl]-2-hydroxypropylcarbamoyl)-2-methylpropyl)-amide [Johansson 2005]; pyridine-2-carboxylic acid ((S)-1-((1S,2S)-1-(biphenyl-3-ylmethoxymethyl)-3-[(S)-1-((S)-1-carbamoyl-3-methyl-butylcarbamoyl)-ethylcarbamoyl]-2-hydroxy-propylcar-bamoyl)-2-methyl-propyl)-amide [Johansson 2005]; pyridine-2-carboxylic acid ((S)-1-((1S,2S)-1-(biphenyl-4-ylmethoxymethyl)-3-[(S)-1-((S)-1-carbamoyl-3-methyl-butylcarbamoyl)-ethylcarbamoyl]-2-hydroxy-propylcarbamoyl)-2-methyl-propyl)-amide [Johansson 2005]; pyridine-2-carboxylic acid ((S)-1-[(1S,2S)-1-(4-benzo-[1,3]dioxol-5-yl-benzyloxymethyl)-3-butylcarbamoyl-2-hydroxy-propylcarbamoyl]-2-methyl-propyl)-amide [Johansson 2005]; pyridine-2-carboxylic acid ((S)-1-[(1S,2S)-1-(biphenyl-4-ylmethoxymethyl)-3-butylcarbamoyl-2-hydroxy-propylcarbamoyl]-2-methylpropyl)-amide [Johansson 2005]; pyridine-2-carboxylic acid ((S)-1-[(1S,2S)-3-butylcarbamoyl-2-hydroxy-1-(4-thiophen-3-yl-benzyloxymethyl)-propylcarbamoyl]-2-methyl-propyl)-amide [Johansson 2005]; pyridine-2-carboxylic acid ((S)-1-[(1S,2S)-3-[(S)-1-((S)-1-carbamoyl-3-methyl-butylcarbamoyl)-ethylcarbamoyl]-2-hydroxy-1-(3-thiophen-3-yl-benzyloxymethyl)-propyl-carbamoyl]-2-methyl-propyl)-amide [Johansson 2005]
Inhibitors (-) in Plasmodium falciparum: pyridine-2-carboxylic acid ((S)-1-[(1S,2S)-3-[(S)-1-((S)-1-carbamoyl-3-methyl-butylcarbamoyl)-ethylcarbamoyl]-2-hydroxy-1-(4-thiophen-3-yl-benzyloxymethyl)-propyl-carbamoyl]-2-methyl-propyl)-amide [Johansson 2005]; pyridine-2-carboxylic acid((S)-1-[(1S,2S)-3-[(S)-1-((S)-1-carbamoyl-3-methyl-butylcarbamoyl)-ethylcarbamoyl]-2-hydroxy-1-(4-thiophen-3-yl-benzyloxymethyl)-propyl-carbamoyl]-2-methyl-propyl)-amide [Johansson 2005]; plasmepsin is an important target for the development of antimalarial drugs, since its inhibition leads to the starvation of Plasmodium falciparum. A series of substrate-based dipeptide-type plasmepsin II inhibitors containing the hydroxymethylcarbonyl isostere as a transition-state mimic are synthesized [Kiso 2004]; (2R,3R,4R,5R)-2,5-bis[[(2E)-3-(1,3-benzodioxol-5-yl)prop-2-en-1-yl]oxy]-3,4-dihydroxy-N-[(1S,2R)-2-hydroxy-2,3-dihydro-1H-inden-1-yl]-6-oxo-6-[2-(3-phenylpropanoyl)hydrazino]hexanamide [Ersmark 2006b, Bjelic 2007]; (2R,3R,4R,5R)-2,5-bis[[(2E)-3-(4-acetylphenyl)prop-2-en-1-yl]oxy]-3,4-dihydroxy-N,N'-bis[(1S,2R)-2-hydroxy-2,3-dihydro-1H-inden-1-yl]hexanediamide [Ersmark 2006b, Bjelic 2007]; (2R,3R,4R,5R)-2,5-bis[[(2E)-3-(4-acetylphenyl)prop-2-en-1-yl]oxy]-3,4-dihydroxy-N-[(1S,2R)-2-hydroxy-2,3-dihydro-1H-inden-1-yl]-6-oxo-6-[2-(3-phenylpropanoyl)hydrazino]hexanamide [Ersmark 2006b, Bjelic 2007]; (2R,3R,4R,5R)-2,5-bis[[(2E)-3-bromoprop-2-en-1-yl]oxy]-3,4-dihydroxy-N-[(1S,2R)-2-hydroxy-2,3-dihydro-1H-inden-1-yl]-6-oxo-6-[2-(3-phenylpropanoyl)hydrazino]hexanamide [Ersmark 2006b, Bjelic 2007]; (2R,3R,4R,5R)-2,5-bis[[(2E)-3-bromoprop-2-en-1-yl]oxy]-6-[2-[(4-tert-butylphenyl)carbonyl]hydrazino]-3,4-dihydroxy-N-[(1S,2R)-2-hydroxy-2,3-dihydro-1H-inden-1-yl]-6-oxohexanamide [Ersmark 2006b, Bjelic 2007]; (2R,3R,4R,5R)-2,5-bis[[(2E)-3-bromoprop-2-en-1-yl]oxy]-N'1,N'6-bis[(4-tert-butylphenyl)carbonyl]-3,4-dihydroxyhexanedihydrazide [Ersmark 2006b, Bjelic 2007]; (2R,3R,4R,5R)-3,4-dihydroxy-N,N'-bis[(1S)-2-methyl-1-(methylcarbamoyl)propyl]-2,5-bis(prop-2-en-1-yloxy)hexanediamide [Ersmark 2006b, Bjelic 2007]; (2S,5S,14S,17S,18S)-N-(2-amino-2-oxoethyl)-17-benzyl-18-hydroxy-14-[[N-(3-methylbutanoyl)-L-valyl]amino]-2-(1-methylethyl)-3,8,15,20-tetraoxo-1,4,9,16-tetraazacycloicosane-5-carboxamide [Ersmark 2006b]; (3S,4S)-4-[([4-[4-amino-3-(4-chlorophenyl)butanoyl]-1-(biphenyl-4-ylmethyl)piperazin-2-yl]acetyl)amino]-N-butyl-3-hydroxy-5-phenylpentanamide [Ersmark 2006b]; (3S,4S)-4-[[(2S)-2-(benzylamino)-3-methylbutanoyl]amino]-N-[(1S)-1-(cyclohexylmethyl)-2-[[3-(1H-imidazol-1-yl)propyl]amino]-2-oxoethyl]-3-hydroxy-5-phenylpentanamide [Ersmark 2006b]
Inhibitors (-) in Plasmodium falciparum: (3S,4S)-N-butyl-3-hydroxy-6-methyl-4-((2S,3R)-3-methyl-2-(2-(naphthalen-2-yl)acetamido)pentanamido)heptanamide [Ersmark 2006b]; (3S,6S,9S,12S,15S,18S)-15-(3-amino-3-oxopropyl)-18-sec-butyl-3,9-dibutyl-1-((S)-1-((S)-2,6-diaminohexanoyl)pyrrolidin-2-yl)-6-(hydroxymethyl)-12-isobutyl-1,4,7,13,16-pentaoxo-2,5,8,11,14,17-hexaazanonadecan-19-oic acid [Ersmark 2006b]; (4R)-3-[(2S,3S)-3-[[(2,6-dimethylphenoxy)acetyl]amino]-2-hydroxy-4-phenylbutanoyl]-N-[(1S,2R)-2-hydroxy-2,3-dihydro-1H-inden-1-yl]-5,5-dimethyl-1,3-thiazolidine-4-carboxamide [Ersmark 2006b]; (4R)-N-tert-butyl-3-[(2S,3S)-2-hydroxy-3-([N-[(isoquinolin-5-yloxy)acetyl]-S-methyl-L-cysteinyl]amino)-4-phenylbutanoyl]-1,3-thiazolidine-4-carboxamide [Ersmark 2006b]; (5S,8S,12S,13S,16S,19S)-13-benzyl-12-hydroxy-8,23,23-trimethyl-16,19-bis(1-methylethyl)-5-(2-methylpropyl)-4,7,10,15,18,21-hexaoxo-3,6,9,14,17,20-hexaazatetracosan-1-amide [Ersmark 2006b]; (6S,9S,12R,13S,17S,20R,21S)-13,21-dihydroxy-2,17-dimethyl-6,9-bis(1-methylethyl)-4,7,10,15,18-pentaoxo-12,20-bis(trifluoromethyl)-5,8,11,16,19-pentaazatricosan-23-oic acid [Ersmark 2006b]; 1-(3-methylbutyl)-N-(4-pentylbenzyl)-N-(4-pyridin-3-ylbenzyl)piperidin-4-amine [Ersmark 2006b]; 2-([2-[4-([[3-(naphthalen-2-ylmethoxy)-7-azabicyclo[2.2.1]hept-2-yl]oxy]methyl)phenoxy]ethyl]sulfanyl)-1,3-benzothiazole [Ersmark 2006b]; 3-amino-N-[(1S,3S,4S)-4-[[(2,6-dimethylphenoxy)acetyl]amino]-3-hydroxy-1-(2-methylpropyl)-5-phenylpentyl]benzamide [Ersmark 2006b]; 4-(1,3-benzodioxol-5-yl)-Nalpha-[(2S,3S)-2-hydroxy-3-([N-[3-(1H-indol-3-yl)propanoyl]-L-valyl]amino)-4-phenylbutyl]-L-phenylalaninamide [Ersmark 2006b]; 4-(1-benzofuran-2-yl)-Nalpha-[(2S,3S)-2-hydroxy-4-phenyl-3-[[N-(pyridin-2-ylcarbonyl)-L-valyl]amino]butyl]-L-phenylalaninamide [Ersmark 2006b]; 4-(benzyloxy)-N-[(1S,2S)-3-[(1-benzylpiperidin-4-yl)amino]-1-(cyclohexylmethyl)-2-hydroxypropyl]-3,5-dimethoxybenzamide [Ersmark 2006b]; 4-([[(4-phenoxyphenyl)amino]carbonyl]amino)benzenecarboximidamide [Ersmark 2006b]; 4-amino-N-[(1S,3S,4S)-4-[[(2,6-dimethylphenoxy)acetyl]amino]-3-hydroxy-1-(2-methylpropyl)-5-phenylpentyl]benzamide [Ersmark 2006b]; 4-chloro-5-(4-chlorophenoxy)-2-[([[4-chloro-3-(trifluoromethyl)phenyl]amino]carbonyl)amino]benzenesulfonate [Ersmark 2006b]; 6-[3-(1,3-benzothiazol-2-ylsulfanyl)propyl]-7-(2-naphthalen-1-ylethoxy)-1,2,3,4-tetrahydro-1,4-epiminonaphthalene [Ersmark 2006b]; benzyl 2-benzyl-2-[(2S,3R)-3-[(4-bromobenzyl)oxy]-2-hydroxy-4-oxo-4-[(2-piperidin-1-ylethyl)amino]butyl]hydrazinecarboxylate [Ersmark 2006b]
Inhibitors (-) in Plasmodium falciparum: benzyl 3-benzyl-4-([2-[(1-formyl-3-methylbutyl)amino]-2-oxo-1-phenylethyl]amino)-4-oxobutanoate [Ersmark 2006b]; benzyl [(1S,4S,5R,6R,7S,10S)-4,7-bis[(4-cyanophenoxy)methyl]-5,6-dihydroxy-1,10-bis(1-methylethyl)-2,9,12-trioxo-14-phenyl-13-oxa-3,8,11-triazatetradec-1-yl]carbamate [Ersmark 2006b]; L-lysyl-L-prolyl-L-phenylalanyl-N-[(1S)-1-benzyl-2-[[(1S)-1-benzyl-2-[[(1S)-2-[[(1S)-1-carboxy-2-hydroxyethyl]amino]-1-(hydroxymethyl)-2-oxoethyl]amino]-2-oxoethyl]amino]ethyl]-L-norleucinamide [Ersmark 2006b]; methyl 4'-([[1-(1H-imidazol-2-ylmethyl)piperidin-4-yl][(4-pentylphenyl)carbonyl]amino]methyl)biphenyl-4-carboxylate [Ersmark 2006b]; N-((2S)-1-((2S)-6-amino-1-(4-(6-methoxyquinolin-8-ylamino)pentylamino)-1-oxohexan-2-ylamino)-4-methyl-1-oxopentan-2-yl)-4-(4-((2S,3R)-1-((3S,4S)-1-(butylamino)-3-hydroxy-6-methyl-1-oxoheptan-4-ylamino)-3-methyl-1-oxopentan-2-ylcarbamoyl)phenoxy)benzamide [Ersmark 2006b]; N-[(1S)-1-([(1S,2S)-3-[(2-amino-2-oxoethyl)(benzyl)amino]-1-benzyl-2-hydroxypropyl]carbamoyl)-2-methylpropyl]pyridine-2-carboxamide [Ersmark 2006b]; N-[(1S)-1-[[(1S,2S)-1-([[4-(1,3-benzodioxol-5-yl)benzyl]oxy]methyl)-4-[[(1S)-2-[[(1S)-1-carbamoyl-3-methylbutyl]amino]-1-methyl-2-oxoethyl]amino]-2-hydroxy-4-oxobutyl]carbamoyl]-2-methylpropyl]pyridine-2-carboxamide [Ersmark 2006b]; N-[(1S)-1-[[(1S,2S)-1-benzyl-4-[[(1S)-2-[[(1S)-1-carbamoyl-3-methylbutyl]amino]-1-methyl-2-oxoethyl]amino]-2-hydroxy-4-oxobutyl]carbamoyl]-2-methylpropyl]pyridine-2-carboxamide [Ersmark 2006b]; N-[(1S)-1-[[(1S,2S)-1-[[(4-bromobenzyl)oxy]methyl]-4-[[(1S)-2-[[(1S)-1-carbamoyl-3-methylbutyl]amino]-1-methyl-2-oxoethyl]amino]-2-hydroxy-4-oxobutyl]carbamoyl]-2-methylpropyl]pyridine-2-carboxamide [Ersmark 2006b]; N-[(1S)-1-[[(1S,2S)-3-([(1S)-2-amino-1-[(4'-methylbiphenyl-4-yl)methyl]-2-oxoethyl]amino)-1-benzyl-2-hydroxypropyl]carbamoyl]-2-methylpropyl]pyridine-2-carboxamide [Ersmark 2006b]; N-[(1S)-1-[[(1S,2S)-3-[[(1S)-2-amino-1-(biphenyl-3-ylmethyl)-2-oxoethyl]amino]-1-benzyl-2-hydroxypropyl]carbamoyl]-2-methylpropyl]pyridine-2-carboxamide [Ersmark 2006b]; N-[(1S)-1-[[(1S,2S)-3-[[(1S)-2-amino-1-(biphenyl-4-ylmethyl)-2-oxoethyl](benzyl)amino]-1-benzyl-2-hydroxypropyl]carbamoyl]-2-methylpropyl]pyridine-2-carboxamide [Ersmark 2006b]; N-[(1S)-1-[[(1S,2S)-3-[[(1S)-2-amino-1-(biphenyl-4-ylmethyl)-2-oxoethyl]amino]-1-benzyl-2-hydroxypropyl]carbamoyl]-2-methylpropyl]pyridine-2-carboxamide [Ersmark 2006b]; N-[(1S,2S)-1-[[(4-bromobenzyl)oxy]methyl]-4-[[(1S)-2-[[(1S)-1-carbamoyl-3-methylbutyl]amino]-1-methyl-2-oxoethyl]amino]-2-hydroxy-4-oxobutyl]-2,4,6-trifluorobenzamide [Ersmark 2006b]
Inhibitors (-) in Plasmodium falciparum: N-[(1S,2S)-3-[[2-(1,3-benzodioxol-5-yl)ethyl][3-(1,3-dioxo-1,3-dihydro-2H-isoindol-2-yl)propanoyl]amino]-1-benzyl-2-hydroxypropyl]-4-(benzyloxy)-3,5-dimethoxybenzamide [Ersmark 2006b]; N-[(2S,3S)-3-[[(3-chlorophenoxy)acetyl]amino]-2-hydroxy-4-phenylbutyl]-N-[2-(4-methoxyphenyl)ethyl]piperidine-4-carboxamide [Ersmark 2006b]; N-[(3S)-3-[(2S,5S,14S)-14-[(3,3-dimethylbutanoyl)amino]-2-(1-methylethyl)-3,11,15-trioxo-1,4,10-triazacyclopentadecan-5-yl]-3-hydroxypropanoyl]-L-valyl-L-leucylglycinamide [Ersmark 2006b]; N-[(3S,4S)-3-hydroxy-6-phenyl-4-[[N-(pyridin-2-ylcarbonyl)-L-valyl]amino]hexanoyl]-L-alanyl-L-leucinamide [Ersmark 2006b]; N-[4-(1,3-benzodioxol-5-yl)benzyl]-N-(3-butylheptyl)-4-pentylbenzamide [Ersmark 2006b]; N2-[(2S,3S)-2-hydroxy-4-phenyl-3-[[N-(pyridin-2-ylcarbonyl)-L-valyl]amino]butyl]-L-leucinamide [Ersmark 2006b]; Nalpha-[(2S,3S)-2-hydroxy-4-phenyl-3-[[N-(pyridin-2-ylcarbonyl)-L-valyl]amino]butyl]-L-phenylalaninamide [Ersmark 2006b]; (1S,2S,3S,4R)-3-(4-bromophenylsulfonyl)-N-(naphthalen-2-ylmethyl)-7-azabicyclo[2.2.1]heptan-2-amine [Hof 2006]; (1S,2S,3S,4R)-3-(4-hexylphenylsulfonyl)-N-((2'-methoxybiphenyl-3-yl)methyl)-7-azabicyclo[2.2.1]heptan-2-amine [Hof 2006]; (1S,2S,3S,4R)-3-(4-hexylphenylsulfonyl)-N-(naphthalen-2-ylmethyl)-7-azabicyclo[2.2.1]heptan-2-amine [Hof 2006]; (1S,2S,3S,4R)-N-(3-bromobenzyl)-3-(4-hexylphenylsulfonyl)-7-azabicyclo[2.2.1]heptan-2-amine [Hof 2006]; 3'-(((1S,2S,3S,4R)-3-(4-hexylphenylsulfonyl)-7-azabicyclo[2.2.1]heptan-2-ylamino)methyl)biphenyl-2-ol [Hof 2006]; (1R,2R,3R,4R)-1,4-bis[[(2E)-3-bromoprop-2-en-1-yl]oxy]-1,4-bis[5-(4-tert-butylphenyl)-1,3,4-oxadiazol-2-yl]butane-2,3-diol [Bjelic 2007]; (2R,3R,4R,5R)-2,5-bis(benzyloxy)-3,4-dihydroxy-N,N'-bis[(1S)-2-methyl-1-(methylcarbamoyl)propyl]hexanediamide [Bjelic 2007]; (2R,3R,4R,5R)-2,5-bis[[(2E)-3-(3,5-dimethylisoxazol-4-yl)prop-2-en-1-yl]oxy]-3,4-dihydroxy-N,N'-bis[(1S,2R)-2-hydroxy-2,3-dihydro-1H-inden-1-yl]hexanediamide [Bjelic 2007]; (2R,3R,4R,5R)-2,5-bis[[(2E)-3-bromoprop-2-en-1-yl]oxy]-3,4-dihydroxy-N,N'-bis[(1S,2R)-2-hydroxy-2,3-dihydro-1H-inden-1-yl]hexanediamide [Bjelic 2007]; (2R,3R,4R,5R)-2,5-bis[[(2E)-3-bromoprop-2-en-1-yl]oxy]-3,4-dihydroxy-N-[(1S,2R)-2-hydroxy-2,3-dihydro-1H-inden-1-yl]-5-(5-methyl-1,3,4-oxadiazol-2-yl)pentanamide [Bjelic 2007]; (2R,3R,4R,5R)-2,5-bis[[(2E)-3-bromoprop-2-en-1-yl]oxy]-3,4-dihydroxy-N-[(1S,2R)-2-hydroxy-2,3-dihydro-1H-inden-1-yl]-5-[5-(2-phenylethyl)-1,3,4-oxadiazol-2-yl]pentanamide [Bjelic 2007]
Inhibitors (-) in Plasmodium falciparum: (2R,3R,4R,5R)-2,5-bis[[(2E)-3-bromoprop-2-en-1-yl]oxy]-5-[5-(4-tert-butylphenyl)-1,3,4-oxadiazol-2-yl]-3,4-dihydroxy-N-[(1S,2R)-2-hydroxy-2,3-dihydro-1H-inden-1-yl]pentanamide [Bjelic 2007]; (2R,3R,4R,5R)-3,4-dihydroxy-N,N'-bis[(1S,2R)-2-hydroxy-2,3-dihydro-1H-inden-1-yl]-2,5-bis[[(2E)-3-phenylprop-2-en-1-yl]oxy]hexanediamide [Bjelic 2007]; (2R,3R,4R,5R)-3,4-dihydroxy-N-[(1S,2R)-2-hydroxy-2,3-dihydro-1H-inden-1-yl]-6-oxo-6-[2-(3-phenylpropanoyl)hydrazino]-2,5-bis(prop-2-en-1-yloxy)hexanamide [Bjelic 2007]; (2R,3R,4R,5R)-5-(5-benzyl-1,3,4-oxadiazol-2-yl)-2,5-bis[[(2E)-3-bromoprop-2-en-1-yl]oxy]-3,4-dihydroxy-N-[(1S,2R)-2-hydroxy-2,3-dihydro-1H-inden-1-yl]pentanamide [Bjelic 2007]; (2R,3R,4R,5R)-5-(benzyloxy)-3,4-dihydroxy-N-[(1S,2R)-2-hydroxy-2,3-dihydro-1H-inden-1-yl]-6-oxo-1-oxa-7-azacyclohexadecane-2-carboxamide [Bjelic 2007]; (2R,3R,4R,5R)-6-(2-acetylhydrazino)-2,5-bis[[(2E)-3-bromoprop-2-en-1-yl]oxy]-3,4-dihydroxy-N-[(1S,2R)-2-hydroxy-2,3-dihydro-1H-inden-1-yl]-6-oxohexanamide [Bjelic 2007]; advances of computational approaches in inhibitor development [Bjelic 2007]; 2,3-difluoro-4-methyl-N-[4-([[1-(3-methylbutyl)piperidin-4-yl][(4-pentylphenyl)carbonyl]amino]methyl)phenyl]benzamide [Boss 2006]; methyl [4'-([[1-(1H-imidazol-2-ylmethyl)piperidin-4-yl][(4-pentylphenyl)carbonyl]amino]methyl)biphenyl-4-yl]acetate [Boss 2006]; methyl [4'-([[1-(3-methylbutyl)piperidin-4-yl][(4-pentylcyclohexyl)carbonyl]amino]methyl)biphenyl-4-yl]acetate [Boss 2006]; methyl [4'-([[1-(3-methylbutyl)piperidin-4-yl][(4-pentylphenyl)carbonyl]amino]methyl)biphenyl-4-yl]acetate [Boss 2006]; N-([5-[3,5-bis(trifluoromethyl)phenyl]furan-2-yl]methyl)-N-[1-(3-methylbutyl)piperidin-4-yl]-5-pentylpyridine-2-carboxamide [Boss 2006]; N-[1-(3-methylbutyl)piperidin-4-yl]-4-pentyl-N-[4-[(pyridin-3-ylmethyl)carbamoyl]benzyl]benzamide [Boss 2006]; N-[1-(3-methylbutyl)piperidin-4-yl]-5-pentyl-N-[[4'-(piperidin-1-ylcarbonyl)biphenyl-4-yl]methyl]pyridine-2-carboxamide [Boss 2006, Huizing 2015]; N-[1-(3-methylbutyl)piperidin-4-yl]-N-[4-[(2-methylquinolin-4-yl)amino]benzyl]-4-pentylbenzamide [Boss 2006]; N-[1-(3-methylbutyl)piperidin-4-yl]-N-[4-[methyl(pyridin-4-yl)amino]benzyl]-4-pentylbenzamide [Boss 2006]; N-[4-(3,4-diethylisoxazol-5-yl)benzyl]-N-[1-(3-methylbutyl)piperidin-4-yl]-4-pentylbenzamide [Boss 2006]; N-[4-([[1-(3-methylbutyl)piperidin-4-yl][(4-pentylphenyl)carbonyl]amino]methyl)phenyl]-1-benzothiophene-2-carboxamide [Boss 2006]; N-[4-[5-(3,4-dimethoxybenzyl)-1,2,4-oxadiazol-3-yl]benzyl]-N-[1-(3-methylbutyl)piperidin-4-yl]-4-pentylbenzamide [Boss 2006]

References:
[Haque 1999] Haque, T.S.; Skillman, A.G.; Lee, C.E.; Habashita, H.; Gluzman, I.Y.; Ewing, T.J.; Goldberg, D.E.; Kuntz, I.D.; Ellman, J.A. Potent, low-molecular-weight non-peptide inhibitors of malarial aspartyl protease plasmepsin II (1999), J. Med. Chem., 42, 1428-1440.
[Ersmark 2006a] Ersmark, K.; Nervall, M.; Gutierrez-de-Teran, H.; Hamelink, E.; Janka, L.K.; Clemente, J.C.; Dunn, B.M.; Gogoll, A.; Samuelsson, B.; Qvist, J.; Hallberg, A. Macrocyclic inhibitors of the malarial aspartic proteases plasmepsin I, II, and IV (2006), Bioorg. Med. Chem., 14, 2197-2208.
[Corminboeuf 2006] Corminboeuf, O.; Dunet, G.; Hafsi, M.; Grimont, J.; Grisostomi, C.; Meyer, S.; Binkert, C.; Bur, D.; Jones, A.; Prade, L.; Brun, R.; Boss, C. Inhibitors of plasmepsin II-potential antimalarial agents (2006), Bioorg. Med. Chem. Lett., 16, 6194-6199.
[Boss 2004] Boss, C.; Richard-Bildstein, S.; Furnari, R.; Bourgeois, J.; Corminboeuf, O.; Grisostomi, C.; Coppex, L.; Harris, L.; Prade, L.; Meyer, S.; Binkert, C.; Fischli, W.; Brun, R.; Weller, T. Inhibitors of plasmepsin II - potential antimalarial agents (2004), Chimia, 58, 634-639.
[Kim 2006] Kim, Y.M.; Lee, M.H.; Piao, T.G.; Lee, J.W.; Kim, J.H.; Lee, S.; Choi, K.M.; Jiang, J.H.; Kim, T.U.; Park, H. Prodomain processing of recombinant plasmepsin II and IV, the aspartic proteases of Plasmodium falciparum, is auto- and trans-catalytic (2006), J. Biochem., 139, 189-195.
[Prade 2005] Prade, L.; Jones, A.F.; Boss, C.; Richard-Bildstein, S.; Meyer, S.; Binkert, C.; Bur, D. X-ray structure of plasmepsin II complexed with a potent achiral inhibitor (2005), J. Biol. Chem., 280, 23837-23843.
[Johansson 2004] Johansson, P.O.; Chen, Y.; Belfrage, A.K.; Blackman, M.J.; Kvarnstroem, I.; Jansson, K.; Vrang, L.; Hamelink, E.; Hallberg, A.; Rosenquist, A.; Samuelsson, B. Design and synthesis of potent inhibitors of the malaria aspartyl proteases plasmepsin I and II. Use of solid-phase synthesis to explore novel statine motifs (2004), J. Med. Chem., 47, 3353-3366.
[Johansson 2005] Johansson, P.O.; Lindberg, J.; Blackman, M.J.; Kvarnstroem, I.; Vrang, L.; Hamelink, E.; Hallberg, A.; Rosenquist, A.; Samuelsson, B. Design and synthesis of potent inhibitors of plasmepsin I and II: X-ray crystal structure of inhibitor in complex with plasmepsin II (2005), J. Med. Chem., 48, 4400-4409.
[Kiso 2004] Kiso, A.; Hidaka, K.; Kimura, T.; Hayashi, Y.; Nezami, A.; Freire, E.; Kiso, Y. Search for substrate-based inhibitors fitting the S2 space of malarial aspartic protease plasmepsin II (2004), J. Pept. Sci., 10, 641-647.
[Ersmark 2006b] Ersmark, K.; Samuelsson, B.; Hallberg, A. Plasmepsins as potential targets for new antimalarial therapy (2006), Med. Res. Rev., 26, 626-666.
[Hof 2006] Hof, F.; Schutz, A.; Fah, C.; Meyer, S.; Bur, D.; Liu, J.; Goldberg, D.E.; Diederich, F. Starving the malaria parasite: inhibitors active against the aspartic proteases plasmepsins I, II, and IV (2006), Angew. Chem., 45, 2138-2141.
[Bjelic 2007] Bjelic, S.; Nervall, M.; Gutierrez-de-Teran, H.; Ersmark, K.; Hallberg, A.; Aqvist, J. Computational inhibitor design against malaria plasmepsins (2007), Cell. Mol. Life Sci., 64, 2285-2305.
[Boss 2006] Boss, C.; Corminboeuf, O.; Grisostomi, C.; Meyer, S.; Jones, A.F.; Prade, L.; Binkert, C.; Fischli, W.; Weller, T.; Bur, D. Achiral, cheap, and potent inhibitors of plasmepsins I, II, and IV (2006), ChemMedChem, 1, 1341-1345.
[Huizing 2015] Huizing, A.P.; Mondal, M.; Hirsch, A.K. Fighting malaria structureguided discovery of nonpeptidomimetic plasmepsin inhibitors (2015), J. Med. Chem., 58, 5151-5163 .